Caffeine metabolism in Arabidopsis thaliana
Subsystem of Published model iRS1597, a genome-scale metabolic model of Arabidopsis thaliana. It holds 5 reactions and 2 genes.
The model file names no subsystems; reactions are grouped by the subsystem or pathway that their identifiers have in BiGG, VMH, KEGG or MetaCyc, so a group may be only a fragment of its pathway.

1. 1-methylxanthine:oxygen oxidoreductase (R07942_c)
   H2O + Oxygen + 1-Methylxanthine → H2O2 + 1-Methyluric acid  (cytoplasm)
   Genes: XDH1 [AT4G34890]

2. 1,7-dimethylxanthine:oxygen oxidoreductase (R07977_c)
   H2O + Oxygen + 1,7-Dimethylxanthine → H2O2 + 1,7-Dimethyluric acid  (cytoplasm)
   Genes: XDH1 [AT4G34890]

3. 3,7-dimethylxanthine:oxygen oxidoreductase (R07978_c)
   H2O + Oxygen + Theobromine → H2O2 + 3,7-Dimethyluric acid  (cytoplasm)
   Genes: XDH1 [AT4G34890]

4. 7-methylxanthine:oxygen oxidoreductase (R07979_c)
   H2O + Oxygen + 7-Methylxanthine → H2O2 + 7-Methyluric acid  (cytoplasm)
   Genes: XDH1 [AT4G34890]

5. R07981 (R07981_c)
   2 H2O + 3 Oxygen + 2 H+ + 2 1,3,7-Trimethyluric acid → 2 CO2 + 2 H2O2 + 2 3,6,8-Trimethylallantoin  (cytoplasm)
   Genes: AT2G26230